XLLG xyloglucan oligosaccharide (cpd23851) in ModelSEED biochemistry

formula C51H86O43, charge 0, mass 1386.0; SMILES OC[C@H]1O[C@@H](O[C@H]2[C@@H](OC[C@H]3O[C@@H](O[C@H]4[C@H](O)[C@@H](O)[C@H](O[C@H]5[C@H](O)[C@@H](O)C(O)O[C@@H]5CO)O[C@@H]4CO[C@H]4OC[C@@H](O)[C@H](O)[C@H]4O[C@@H]4O[C@H](CO)[C@H](O)[C@H](O)[C@H]4O)[C@H](O)[C@@H](O)[C@@H]3O[C@@H]3O[C@H](CO[C@H]4OC[C@@H](O)[C@H](O)[C@H]4O)[C@@H](O)[C@H](O)[C@H]3O)OC[C@@H](O)[C@@H]2O)[C@H](O)[C@@H](O)[C@H]1O; InChIKey GSCHIGXDTVYEEM-ULLBEXLZSA-N

MetaCyc CPD-13378

Formed in:
- H2O [inside] + ATP [inside] + XLLG xyloglucan oligosaccharide [outside] => ADP [inside] + Phosphate [inside] + H+ [inside] + XLLG xyloglucan oligosaccharide [inside] (rxn18522, EC 3.6.3.18)
- H2O + Xyloglucan <=> XXXG xyloglucan oligosaccharide + XXLG xyloglucan oligosaccharide + XLXG xyloglucan oligosaccharide + XLLG xyloglucan oligosaccharide (rxn22866, EC 3.2.1.155)
- H2O + XLFG xyloglucan oligosaccharide <=> L-Fucose + XLLG xyloglucan oligosaccharide (rxn43462, EC 3.2.1.51)
Consumed in:
- 2 H2O + XLLG xyloglucan oligosaccharide => 2 beta D-Galactose + XXXG xyloglucan oligosaccharide (rxn22869, EC 3.2.1.23)
- 2 H2O + XLLG xyloglucan oligosaccharide => 2 Galactose + XXXG xyloglucan oligosaccharide (rxn45012)